# Afadin-beta-catenin complex

Organism: Homo sapiens
Source: CORUM
Cell line: Mesaglial cells
Purification: coimmunoprecipitation
Reference: PMID 26568295

Subunits (2):
- CTNNB1 (catenin beta 1): Catenin beta-1
- AFDN (afadin, adherens junction formation factor): Afadin

Synonyms: AFDN-CTNNB1 complex
Functions: adherens junction organization; cell-cell adhesion
Disease: Mesangial proliferative nephritis, glomerulonephritis (PMID:26568295).
